Curated chemical-gene interactions, Comparative Toxicogenomics Database
Organism: Homo sapiens

Interactions in context:
- IL13 gene mutant form affects the susceptibility to the compound (PMID 22967010)
- IL18 gene mutant form affects the susceptibility to the compound (PMID 22967010)
- IL33 gene mutant form affects the susceptibility to the compound (PMID 22967010)
- IL4 gene mutant form affects the susceptibility to the compound (PMID 22967010)

Compound: Vaccines (MeSH D014612)
